Complex: Glutamate receptor 8 complex, metabotropic
Species: Homo sapiens
Database: CORUM
Synonyms: GRM8 homodimer
Functions: G protein-coupled receptor signaling pathway; G protein-coupled glutamate receptor signaling pathway; glutamate receptor activity
Cell line: COS-7 cells
Purification: fluorescent resonance energy transfer
Reference: PMID 20826542

Subunits (1):
- GRM8 (glutamate metabotropic receptor 8): Metabotropic glutamate receptor 8; 2 copies
